# Plcb2
Organism: Mus musculus
Protein name: 1-phosphatidylinositol 4,5-bisphosphate phosphodiesterase beta-2

Ligands in cell-cell communication lists:
1. Rac1 (Ras-related C3 botulinum toxin substrate 1): listed by Ding 2016